RHEA:22752: uracil/thymine dehydrogenase

Enzyme classification: EC 1.17.99.4, uracil/thymine dehydrogenase
Equation: uracil + A + H2O = barbiturate + AH2 + H(+)
Participants:
- uracil: CHEBI:17568; formula C4H4N2O2, charge 0; SMILES O=c1cc[nH]c(=O)[nH]1
- A [hydrogen acceptor]: CHEBI:13193; formula R, charge 0; SMILES *
- H2O [water]: CHEBI:15377; formula H2O, charge 0; SMILES O
- barbiturate [barbiturate(1−)]: CHEBI:77938; formula C4H3N2O3, charge -1; SMILES O=c1[cH-]c(=O)[nH]c(=O)[nH]1
- AH2 [hydrogen donor]: CHEBI:17499; formula H2R, charge 0; SMILES [H]*[H]
- H(+) [hydron]: CHEBI:15378; formula H, charge 1; SMILES [H+]
Reaction SMILES (left to right): O=C1C=CNC(=O)N1.*.[H]O[H]>>O=C1[CH-]C(=O)NC(=O)N1.[H]*[H].[H+]
Status: approved, chemically balanced.
Gene Ontology function: GO:0050383 uracil dehydrogenase activity
Cross-references: MetaCyc URACIL-DEHYDROGENASE-RXN; KEGG R00976

Enzymes curated in Swiss-Prot (3 proteins, 1 organisms):
- Rhodococcus erythropolis (Arthrobacter picolinophilus): utdh-m, Uracil/thymine dehydrogenase subunit beta (B0M0V2; physiological direction left-to-right; experimental; PMID:38485553); utdh-s, Uracil/thymine dehydrogenase subunit gamma (B0M0V3; physiological direction left-to-right; experimental; PMID:38485553); utdh-l, Uracil/thymine dehydrogenase subunit alpha (B0M0V4; physiological direction left-to-right; experimental; PMID:38485553)

Literature: PMID:11485332, PMID:12981104, PMID:14955523, PMID:38485553, PMID:14927671, PMID:14927672
